Glycerol-3-phosphate acyltransferase (plsB, b4041, UniProt P0A7A7); also called GPAT (part 2 of 3)

Organism: Escherichia coli K-12 MG1655

Pathways:
phospholipid biosynthesis (CL(19:0cycv8c/16:0/16:0/17:0cycw7c)) (PW001324); phospholipid biosynthesis (CL(19:0cycv8c/16:0/16:1(9Z)/19:0cycv8c)) (PW001326); phospholipid biosynthesis (CL(19:0cycv8c/16:0/17:0cycw7c/16:0)) (PW001331); phospholipid biosynthesis (CL(19:0cycv8c/16:0/17:0cycw7c/17:0cycw7c)) (PW001332); phospholipid biosynthesis (CL(19:0cycv8c/16:0/17:0cycw7c/19:0cycv8c)) (PW001333); phospholipid biosynthesis (CL(19:0cycv8c/16:0/18:1(9Z)/19:0cycv8c)) (PW001334); phospholipid biosynthesis (CL(19:0cycv8c/16:0/19:0cycv8c/14:0)) (PW001340); phospholipid biosynthesis (CL(19:0cycv8c/16:0/19:0cycv8c/16:1(9Z))) (PW001341); phospholipid biosynthesis (CL(19:0cycv8c/16:0/19:0cycv8c/17:0cycw7c)) (PW001372); phospholipid biosynthesis (CL(19:0cycv8c/16:0/19:0cycv8c/18:1(9Z))) (PW001373); phospholipid biosynthesis (CL(19:0cycv8c/16:1(9Z)/14:0/14:0)) (PW001374); phospholipid biosynthesis (CL(19:0cycv8c/16:1(9Z)/14:0/16:1(9Z))) (PW001375); phospholipid biosynthesis (CL(19:0cycv8c/16:1(9Z)/14:0/19:0cycv8c)) (PW001376); phospholipid biosynthesis (CL(19:0cycv8c/16:1(9Z)/16:1(9Z)/14:0)) (PW001377); phospholipid biosynthesis (CL(19:0cycv8c/16:1(9Z)/16:1(9Z)/17:0cycw7c)) (PW001383); phospholipid biosynthesis (CL(19:0cycv8c/16:1(9Z)/17:0cycw7c/16:1(9Z))) (PW001384); phospholipid biosynthesis (CL(19:0cycv8c/16:1(9Z)/17:0cycw7c/17:0cycw7c)) (PW001385); phospholipid biosynthesis (CL(19:0cycv8c/16:1(9Z)/17:0cycw7c/19:0cycv8c)) (PW001386); phospholipid biosynthesis (CL(19:0cycv8c/16:1(9Z)/18:1(9Z)/19:0cycv8c)) (PW001387); phospholipid biosynthesis (CL(19:0cycv8c/16:1(9Z)/19:0cycv8c/14:0)) (PW001388); phospholipid biosynthesis (CL(19:0cycv8c/16:1(9Z)/19:0cycv8c/16:1(9Z))) (PW001394); phospholipid biosynthesis (CL(19:0cycv8c/16:1(9Z)/19:0cycv8c/17:0cycw7c)) (PW001395); phospholipid biosynthesis (CL(19:0cycv8c/16:1(9Z)/19:0cycv8c/18:1(9Z))) (PW001396); phospholipid biosynthesis (CL(19:0cycv8c/17:0cycw7c/14:0/14:0)) (PW001397); phospholipid biosynthesis (CL(19:0cycv8c/17:0cycw7c/14:0/17:0cycw7c)) (PW001403); phospholipid biosynthesis (CL(19:0cycv8c/17:0cycw7c/14:0/19:0cycv8c)) (PW001404); phospholipid biosynthesis (CL(19:0cycv8c/17:0cycw7c/17:0cycw7c/14:0)) (PW001405); phospholipid biosynthesis (CL(19:0cycv8c/17:0cycw7c/17:0cycw7c/19:0cycv8c)) (PW001406); phospholipid biosynthesis (CL(19:0cycv8c/17:0cycw7c/19:0cycv8c/14:0)) (PW001407); phospholipid biosynthesis (CL(19:0cycv8c/17:0cycw7c/19:0cycv8c/17:0cycw7c)) (PW001408); phospholipid biosynthesis (CL(19:0cycv8c/18:1(9Z)/14:0/14:0)) (PW001414); phospholipid biosynthesis (CL(19:0cycv8c/18:1(9Z)/14:0/18:1(9Z))) (PW001415); phospholipid biosynthesis (CL(19:0cycv8c/18:1(9Z)/14:0/19:0cycv8c)) (PW001420); phospholipid biosynthesis (CL(19:0cycv8c/18:1(9Z)/17:0cycw7c/17:0cycw7c)) (PW001422); phospholipid biosynthesis (CL(19:0cycv8c/18:1(9Z)/17:0cycw7c/18:1(9Z))) (PW001423); phospholipid biosynthesis (CL(19:0cycv8c/18:1(9Z)/18:1(9Z)/14:0)) (PW001424); phospholipid biosynthesis (CL(19:0cycv8c/18:1(9Z)/18:1(9Z)/17:0cycw7c)) (PW001426); phospholipid biosynthesis (CL(19:0cycv8c/18:1(9Z)/19:0cycv8c/14:0)) (PW001428); phospholipid biosynthesis (CL(19:0cycv8c/19:0cycv8c/14:0/14:0)) (PW001432); phospholipid biosynthesis (CL(19:0cycv8c/19:0cycv8c/14:0/15:0cyclo)) (PW001433); phospholipid biosynthesis (CL(19:0cycv8c/19:0cycv8c/14:0/16:0)) (PW001434); phospholipid biosynthesis (CL(19:0cycv8c/19:0cycv8c/14:0/16:1(9Z))) (PW001435); phospholipid biosynthesis (CL(19:0cycv8c/19:0cycv8c/14:0/17:0cycw7c)) (PW001436); phospholipid biosynthesis (CL(19:0cycv8c/19:0cycv8c/14:0/18:1(9Z))) (PW001438); phospholipid biosynthesis (CL(19:0cycv8c/19:0cycv8c/14:0/19:0cycv8c)) (PW001443); phospholipid biosynthesis (CL(19:0cycv8c/19:0cycv8c/17:0cycw7c/14:0)) (PW001444); phospholipid biosynthesis (CL(19:0cycv8c/19:0cycv8c/17:0cycw7c/16:0)) (PW001445); phospholipid biosynthesis (CL(19:0cycv8c/19:0cycv8c/17:0cycw7c/16:1(9Z))) (PW001446); phospholipid biosynthesis (CL(19:0cycv8c/19:0cycv8c/17:0cycw7c/17:0cycw7c)) (PW001447); phospholipid biosynthesis (CL(19:0cycv8c/19:0cycv8c/19:0cycv8c/14:0)) (PW001448); phospholipid biosynthesis (CL(19:0cycw8c/10:0/10:0/10:0)) (PW001994); phospholipid biosynthesis (CL(19:1(9Z)/16:1(9Z)/19:1(9Z)/16:1(9Z))) (PW001995); phospholipid biosynthesis (CL(19:iso/10:0(3-OH)/10:0/10:0)) (PW001996); phospholipid biosynthesis (CL(19:iso/10:0(3-OH)/19:iso/10:0(3-OH))) (PW001997); phospholipid biosynthesis (CL(19:iso/10:0/19:iso/10:0)) (PW001998); phospholipid biosynthesis (CL(19:iso/12:0(3-OH)/12:0/12:0)) (PW001999); phospholipid biosynthesis (CL(19:iso/12:0(3-OH)/19:iso/12:0(3-OH))) (PW002000); phospholipid biosynthesis (CL(19:iso/12:0/19:iso/12:0)) (PW002001); phospholipid biosynthesis (CL(19:iso/14:0(3-OH)/14:0/14:0)) (PW002002); phospholipid biosynthesis (CL(19:iso/14:0(3-OH)/19:iso/14:0(3-OH))) (PW002004); phospholipid biosynthesis (CL(19:iso/14:0/14:0/14:0)) (PW002005); phospholipid biosynthesis (CL(19:iso/14:0/19:iso/14:0)) (PW002006); phospholipid biosynthesis (CL(19:iso/17:0cycw7c/19:0/19:0)) (PW002007); phospholipid biosynthesis (CL(19:iso/19:0cycv8c/19:0/19:0)) (PW002008); phospholipid biosynthesis (CL(19:iso/19:iso/19:iso/19:iso)) (PW002009); phospholipid biosynthesis (PE(16:0/10:0(3-OH))) (PW001741); phospholipid biosynthesis (PE(16:0/12:0(3-OH))) (PW001744); phospholipid biosynthesis (PE(16:0/18:0)) (PW001748); phospholipid biosynthesis (PE(16:0/19:iso)) (PW001751); phospholipid biosynthesis (PE(16:1(9Z)/10:0(3-OH))) (PW001753); phospholipid biosynthesis (PE(16:1(9Z)/12:0(3-OH))) (PW001755); phospholipid biosynthesis (PE(16:1(9Z)/18:0)) (PW001758); phospholipid biosynthesis (PE(16:1(9Z)/19:iso)) (PW001760); phospholipid biosynthesis (PE(18:0/14:0)) (PW001765); phospholipid biosynthesis (PE(18:0/16:0)) (PW001767); phospholipid biosynthesis (PE(18:0/16:1(9Z))) (PW001770); phospholipid biosynthesis (PE(18:0/18:0)) (PW001772); phospholipid biosynthesis (PE(18:0/18:1(9Z))) (PW001774); phospholipid biosynthesis (PE(18:1(9Z)/10:0(3-OH))) (PW001779); phospholipid biosynthesis (PE(18:1(9Z)/12:0(3-OH))) (PW001780); phospholipid biosynthesis (PE(19:iso/10:0)) (PW001786); phospholipid biosynthesis (PE(19:iso/12:0)) (PW001787); phospholipid biosynthesis CDP-DG(10:0/10:0) I (PW001743); phospholipid biosynthesis CDP-DG(10:0/10:0) II (PW001815); phospholipid biosynthesis CDP-DG(10:0/10:0) III (PW001816); phospholipid biosynthesis CDP-DG(10:0/10:0) IV (PW001817); phospholipid biosynthesis CDP-DG(10:0/12:0) (PW001746); phospholipid biosynthesis CDP-DG(10:0/12:0) II (PW001818); phospholipid biosynthesis CDP-DG(10:0/12:0) III (PW001819); phospholipid biosynthesis CDP-DG(10:0/12:0) IV (PW001820); phospholipid biosynthesis CDP-DG(10:0/14:0) (PW001747); phospholipid biosynthesis CDP-DG(10:0/14:0) II (PW001821); phospholipid biosynthesis CDP-DG(10:0/14:0) III (PW001822); phospholipid biosynthesis CDP-DG(10:0/14:0) IV (PW001823); phospholipid biosynthesis CDP-DG(10:0/15:0) (PW001749); phospholipid biosynthesis CDP-DG(10:0/15:0) II (PW001826); phospholipid biosynthesis CDP-DG(10:0/15:0) III (PW001825); phospholipid biosynthesis CDP-DG(10:0/16:0) (PW001750); phospholipid biosynthesis CDP-DG(10:0/16:0) II (PW001827); phospholipid biosynthesis CDP-DG(10:0/16:1(9Z)) (PW001752); phospholipid biosynthesis CDP-DG(10:0/16:1(9Z)) II (PW001828); phospholipid biosynthesis CDP-DG(10:0/18:0) (PW001754); phospholipid biosynthesis CDP-DG(10:0/18:0) III (PW001833); phospholipid biosynthesis CDP-DG(10:0/18:1(9Z)) (PW001756); phospholipid biosynthesis CDP-DG(10:0/19:1(9Z)) (PW001763); phospholipid biosynthesis CDP-DG(10:0/19:1(9Z)) II (PW001829); phospholipid biosynthesis CDP-DG(10:0/19:1(9Z)) III (PW001830); phospholipid biosynthesis CDP-DG(10:0/19:1(9Z)) IV (PW001831); phospholipid biosynthesis CDP-DG(10:0/19:1(9Z)) V (PW001832); phospholipid biosynthesis CDP-DG(12:0/10:0) (PW001764); phospholipid biosynthesis CDP-DG(12:0/10:0) II (PW001834); phospholipid biosynthesis CDP-DG(12:0/10:0) III (PW001835); phospholipid biosynthesis CDP-DG(12:0/10:0) IV (PW001844); phospholipid biosynthesis CDP-DG(12:0/14:0) (PW001768); phospholipid biosynthesis CDP-DG(12:0/14:0) II (PW001836); phospholipid biosynthesis CDP-DG(12:0/14:0) III (PW001837); phospholipid biosynthesis CDP-DG(12:0/14:0) IV (PW001840); phospholipid biosynthesis CDP-DG(12:0/15:0) (PW001769); phospholipid biosynthesis CDP-DG(12:0/15:0) II (PW001838); phospholipid biosynthesis CDP-DG(12:0/15:0) III (PW001839); phospholipid biosynthesis CDP-DG(12:0/16:0) (PW001771); phospholipid biosynthesis CDP-DG(12:0/16:0) II (PW001841); phospholipid biosynthesis CDP-DG(12:0/16:1(9Z)) (PW001773); phospholipid biosynthesis CDP-DG(12:0/16:1(9Z)) II (PW001842); phospholipid biosynthesis CDP-DG(12:0/18:0) (PW001775); phospholipid biosynthesis CDP-DG(12:0/18:1(9Z)) (PW001777); phospholipid biosynthesis CDP-DG(12:0/18:1(9Z)) II (PW001843); phospholipid biosynthesis CDP-DG(12:0/19:1(9Z)) (PW001778); phospholipid biosynthesis CDP-DG(12:0/19:1(9Z)) II (PW001848); phospholipid biosynthesis CDP-DG(12:0/19:1(9Z)) III (PW001847); phospholipid biosynthesis CDP-DG(12:0/19:1(9Z)) IV (PW001846); phospholipid biosynthesis CDP-DG(12:0/19:1(9Z)) V (PW001845); phospholipid biosynthesis CDP-DG(14:0/10:0) (PW001793); phospholipid biosynthesis CDP-DG(14:0/10:0) II (PW001852); phospholipid biosynthesis CDP-DG(14:0/10:0) III (PW001851); phospholipid biosynthesis CDP-DG(14:0/10:0) IV (PW001850); phospholipid biosynthesis CDP-DG(14:0/12:0) (PW001794); phospholipid biosynthesis CDP-DG(14:0/12:0) II (PW001855); phospholipid biosynthesis CDP-DG(14:0/12:0) III (PW001854); phospholipid biosynthesis CDP-DG(14:0/12:0) IV (PW001853); phospholipid biosynthesis CDP-DG(14:0/15:0) (PW001795); phospholipid biosynthesis CDP-DG(14:0/15:0) II (PW001857); phospholipid biosynthesis CDP-DG(14:0/18:0) (PW001802); phospholipid biosynthesis CDP-DG(14:0/18:1(9Z)) (PW001803); phospholipid biosynthesis CDP-DG(14:0/19:1(9Z)) (PW001804); phospholipid biosynthesis CDP-DG(14:0/19:1(9Z)) II (PW001858); phospholipid biosynthesis CDP-DG(15:0/10:0) (PW001805); phospholipid biosynthesis CDP-DG(15:0/10:0) II (PW001859); phospholipid biosynthesis CDP-DG(15:0/12:0) (PW001806); phospholipid biosynthesis CDP-DG(15:0/12:0) II (PW001861); phospholipid biosynthesis CDP-DG(15:0/12:0) III (PW001862); phospholipid biosynthesis CDP-DG(15:0/14:0) (PW001807); phospholipid biosynthesis CDP-DG(15:0/15:0) (PW001808); phospholipid biosynthesis CDP-DG(15:0/16:0) (PW001809); phospholipid biosynthesis CDP-DG(15:0/16:1(9Z)) (PW001810); phospholipid biosynthesis CDP-DG(15:0/18:0) (PW001811); phospholipid biosynthesis CDP-DG(15:0/18:1(9Z)) (PW001812); phospholipid biosynthesis CDP-DG(15:0/19:1(9Z)) (PW001813); phospholipid biosynthesis CDP-DG(16:0/10:0) (PW001814); phospholipid biosynthesis CL(14:0/15:0cyclo/14:0/17:0cycw7c) (PW001029); phospholipid biosynthesis CL(14:0/16:0/14:0/14:0) (PW001031); phospholipid biosynthesis CL(14:0/16:0/14:0/16:0) (PW001032); phospholipid biosynthesis CL(14:0/16:0/14:0/16:1(9Z)) (PW001871); phospholipid biosynthesis CL(14:0/16:0/14:0/18:1(9Z)) (PW001033); phospholipid biosynthesis CL(14:0/16:0/14:0/19:0cycv8c) (PW001035); phospholipid biosynthesis CL(14:0/16:0/16:1(9Z)/14:0) (PW001036); phospholipid biosynthesis CL(14:0/16:0/18:1(9Z)/14:0) (PW001037); phospholipid biosynthesis CL(14:0/16:0/19:0cycv8c/14:0) (PW001038); phospholipid biosynthesis CL(14:0/16:1(9Z)/14:0/16:1(9Z)) (PW001039); phospholipid biosynthesis CL(14:0/16:1(9Z)/14:0/18:1(9Z)) (PW001040); phospholipid biosynthesis CL(14:0/16:1(9Z)/14:0/19:0cycv8c) (PW001041); phospholipid biosynthesis CL(14:0/16:1(9Z)/18:1(9Z)/14:0) (PW001042); phospholipid biosynthesis CL(14:0/16:1(9Z)/19:0cycv8c/14:0) (PW001043); phospholipid biosynthesis CL(14:0/18:1(9Z)/14:0/14:0) (PW001044); phospholipid biosynthesis CL(14:0/18:1(9Z)/14:0/17:0cycw7c) (PW001045); phospholipid biosynthesis CL(14:0/18:1(9Z)/14:0/18:1(9Z)) (PW001046); phospholipid biosynthesis CL(14:0/18:1(9Z)/14:0/19:0cycv8c) (PW001047); phospholipid biosynthesis CL(14:0/18:1(9Z)/17:0cycw7c/14:0) (PW001048); phospholipid biosynthesis CL(14:0/18:1(9Z)/19:0cycv8c/14:0) (PW001049); phospholipid biosynthesis CL(14:0/19:0cycv8c/14:0/17:0cycw7c) (PW001050); phospholipid biosynthesis CL(14:0/19:0cycv8c/14:0/19:0cycv8c) (PW001051); phospholipid biosynthesis CL(14:0/19:0cycv8c/17:0cycw7c/14:0) (PW001052); phospholipid biosynthesis CL(15:0cyclo/14:0/14:0/17:0cycw7c) (PW001053); phospholipid biosynthesis CL(15:0cyclo/14:0/16:1(9Z)/16:1(9Z)) (PW001054); phospholipid biosynthesis CL(15:0cyclo/14:0/17:0cycw7c/14:0) (PW001055); phospholipid biosynthesis CL(15:0cyclo/14:0/17:0cycw7c/17:0cycw7c) (PW001056); phospholipid biosynthesis CL(15:0cyclo/14:0/18:1(9Z)/18:1(9Z)) (PW001057); phospholipid biosynthesis CL(15:0cyclo/14:0/19:0cycv8c/19:0cycv8c) (PW001058); phospholipid biosynthesis CL(15:0cyclo/15:0cyclo/14:0/16:0) (PW001059); phospholipid biosynthesis CL(15:0cyclo/15:0cyclo/14:0/16:1(9Z)) (PW001060); phospholipid biosynthesis CL(15:0cyclo/15:0cyclo/14:0/18:1(9Z)) (PW001061); phospholipid biosynthesis CL(15:0cyclo/15:0cyclo/14:0/19:0cycv8c) (PW001062); phospholipid biosynthesis CL(15:0cyclo/15:0cyclo/16:0/14:0) (PW001066); phospholipid biosynthesis CL(15:0cyclo/15:0cyclo/16:0/16:1(9Z)) (PW001063); phospholipid biosynthesis CL(15:0cyclo/15:0cyclo/16:0/17:0cycw7c) (PW001067); phospholipid biosynthesis CL(15:0cyclo/15:0cyclo/16:0/18:1(9Z)) (PW001069); phospholipid biosynthesis CL(15:0cyclo/15:0cyclo/16:0/19:0cycv8c) (PW001070); phospholipid biosynthesis CL(15:0cyclo/15:0cyclo/16:1(9Z)/14:0) (PW001071); phospholipid biosynthesis CL(15:0cyclo/15:0cyclo/16:1(9Z)/16:0) (PW001072); phospholipid biosynthesis CL(15:0cyclo/15:0cyclo/16:1(9Z)/16:1(9Z)) (PW001068); phospholipid biosynthesis CL(15:0cyclo/15:0cyclo/16:1(9Z)/17:0cycw7c) (PW001073); phospholipid biosynthesis CL(15:0cyclo/15:0cyclo/16:1(9Z)/18:1(9Z)) (PW001074); phospholipid biosynthesis CL(15:0cyclo/15:0cyclo/16:1(9Z)/19:0cycv8c) (PW001075); phospholipid biosynthesis CL(15:0cyclo/15:0cyclo/17:0cycw7c/16:0) (PW001076); phospholipid biosynthesis CL(15:0cyclo/15:0cyclo/17:0cycw7c/16:1(9Z)) (PW001077); phospholipid biosynthesis CL(15:0cyclo/15:0cyclo/17:0cycw7c/17:0cycw7c) (PW001078); phospholipid biosynthesis CL(15:0cyclo/15:0cyclo/17:0cycw7c/18:1(9Z)) (PW001079); phospholipid biosynthesis CL(15:0cyclo/15:0cyclo/17:0cycw7c/19:0cycv8c) (PW001080); phospholipid biosynthesis CL(15:0cyclo/15:0cyclo/18:1(9Z)/14:0) (PW001081); phospholipid biosynthesis CL(15:0cyclo/15:0cyclo/18:1(9Z)/16:1(9Z)) (PW001083); phospholipid biosynthesis CL(15:0cyclo/15:0cyclo/18:1(9Z)/17:0cycw7c) (PW001084); phospholipid biosynthesis CL(15:0cyclo/15:0cyclo/18:1(9Z)/18:1(9Z)) (PW001085); phospholipid biosynthesis CL(15:0cyclo/15:0cyclo/18:1(9Z)/19:0cycv8c) (PW001086); phospholipid biosynthesis CL(15:0cyclo/15:0cyclo/19:0cycv8c/14:0) (PW001087); phospholipid biosynthesis CL(15:0cyclo/15:0cyclo/19:0cycv8c/15:0cyclo) (PW001088); phospholipid biosynthesis CL(15:0cyclo/15:0cyclo/19:0cycv8c/16:0) (PW001089); phospholipid biosynthesis CL(15:0cyclo/15:0cyclo/19:0cycv8c/16:1(9Z)) (PW001090); phospholipid biosynthesis CL(15:0cyclo/15:0cyclo/19:0cycv8c/17:0cycw7c) (PW001091); phospholipid biosynthesis CL(15:0cyclo/15:0cyclo/19:0cycv8c/18:1(9Z)) (PW001092); phospholipid biosynthesis CL(15:0cyclo/15:0cyclo/19:0cycv8c/19:0cycv8c) (PW001093); phospholipid biosynthesis CL(15:0cyclo/16:0/14:0/15:0cyclo) (PW001094); phospholipid biosynthesis CL(15:0cyclo/16:0/15:0cyclo/14:0) (PW001095); phospholipid biosynthesis CL(15:0cyclo/16:0/15:0cyclo/16:1(9Z)) (PW001096); phospholipid biosynthesis CL(15:0cyclo/16:0/15:0cyclo/17:0cycw7c) (PW001097); phospholipid biosynthesis CL(15:0cyclo/16:0/15:0cyclo/18:1(9Z)) (PW001098); phospholipid biosynthesis CL(15:0cyclo/16:0/15:0cyclo/19:0cycv8c) (PW001099); phospholipid biosynthesis CL(15:0cyclo/16:0/16:0/16:0) (PW001100); phospholipid biosynthesis CL(15:0cyclo/16:0/16:0/16:1(9Z)) (PW001102); phospholipid biosynthesis CL(15:0cyclo/16:0/16:0/17:0cycw7c) (PW001103); phospholipid biosynthesis CL(15:0cyclo/16:0/16:0/18:1(9Z)) (PW001104); phospholipid biosynthesis CL(15:0cyclo/16:0/16:0/19:0cycv8c) (PW001105); phospholipid biosynthesis CL(15:0cyclo/16:0/16:1(9Z)/15:0cyclo) (PW001107); phospholipid biosynthesis CL(15:0cyclo/16:0/16:1(9Z)/16:0) (PW001106); phospholipid biosynthesis CL(15:0cyclo/16:0/16:1(9Z)/16:1(9Z)) (PW001108); phospholipid biosynthesis CL(15:0cyclo/16:0/17:0cycw7c/15:0cyclo) (PW001101); phospholipid biosynthesis CL(15:0cyclo/16:0/17:0cycw7c/16:0) (PW001109); phospholipid biosynthesis CL(15:0cyclo/16:0/17:0cycw7c/17:0cycw7c) (PW001110); phospholipid biosynthesis CL(15:0cyclo/16:0/18:1(9Z)/15:0cyclo) (PW001111); phospholipid biosynthesis CL(15:0cyclo/16:0/18:1(9Z)/16:0) (PW001112); phospholipid biosynthesis CL(15:0cyclo/16:0/18:1(9Z)/18:1(9Z)) (PW001113); phospholipid biosynthesis CL(15:0cyclo/16:0/19:0cycv8c/16:0) (PW001115); phospholipid biosynthesis CL(15:0cyclo/16:0/19:0cycv8c/19:0cycv8c) (PW001116); phospholipid biosynthesis CL(15:0cyclo/16:1(9Z)/14:0/15:0cyclo) (PW001117); phospholipid biosynthesis CL(15:0cyclo/16:1(9Z)/14:0/16:1(9Z)) (PW001118); phospholipid biosynthesis CL(15:0cyclo/16:1(9Z)/15:0cyclo/14:0) (PW001119); phospholipid biosynthesis CL(15:0cyclo/16:1(9Z)/15:0cyclo/16:1(9Z)) (PW001120); phospholipid biosynthesis CL(15:0cyclo/16:1(9Z)/15:0cyclo/17:0cycw7c) (PW001121); phospholipid biosynthesis CL(15:0cyclo/16:1(9Z)/15:0cyclo/18:1(9Z)) (PW001122); phospholipid biosynthesis CL(15:0cyclo/16:1(9Z)/15:0cyclo/19:0cycv8c) (PW001123); phospholipid biosynthesis CL(15:0cyclo/16:1(9Z)/16:0/16:0) (PW001124); phospholipid biosynthesis CL(15:0cyclo/16:1(9Z)/16:0/16:1(9Z)) (PW001125); phospholipid biosynthesis CL(15:0cyclo/16:1(9Z)/16:1(9Z)/14:0) (PW001126); phospholipid biosynthesis CL(15:0cyclo/16:1(9Z)/16:1(9Z)/15:0cyclo) (PW001127); phospholipid biosynthesis CL(15:0cyclo/16:1(9Z)/16:1(9Z)/16:0) (PW001128); phospholipid biosynthesis CL(15:0cyclo/16:1(9Z)/16:1(9Z)/16:1(9Z)) (PW001129); phospholipid biosynthesis CL(15:0cyclo/16:1(9Z)/16:1(9Z)/17:0cycw7c) (PW001130); phospholipid biosynthesis CL(15:0cyclo/16:1(9Z)/16:1(9Z)/18:1(9Z)) (PW001131); phospholipid biosynthesis CL(15:0cyclo/16:1(9Z)/16:1(9Z)/19:0cycv8c) (PW001132); phospholipid biosynthesis CL(15:0cyclo/16:1(9Z)/17:0cycw7c/15:0cyclo) (PW001133); phospholipid biosynthesis CL(15:0cyclo/16:1(9Z)/17:0cycw7c/16:1(9Z)) (PW001134); phospholipid biosynthesis CL(15:0cyclo/16:1(9Z)/17:0cycw7c/17:0cycw7c) (PW001135); phospholipid biosynthesis CL(15:0cyclo/16:1(9Z)/18:1(9Z)/15:0cyclo) (PW001136); phospholipid biosynthesis CL(15:0cyclo/16:1(9Z)/18:1(9Z)/16:1(9Z)) (PW001137); phospholipid biosynthesis CL(15:0cyclo/16:1(9Z)/18:1(9Z)/18:1(9Z)) (PW001138); phospholipid biosynthesis CL(15:0cyclo/16:1(9Z)/19:0cycv8c/15:0cyclo) (PW001139); phospholipid biosynthesis CL(15:0cyclo/16:1(9Z)/19:0cycv8c/16:1(9Z)) (PW001140); phospholipid biosynthesis CL(15:0cyclo/16:1(9Z)/19:0cycv8c/19:0cycv8c) (PW001141); phospholipid biosynthesis CL(15:0cyclo/17:0cycw7c/14:0/14:0) (PW001142); phospholipid biosynthesis CL(15:0cyclo/17:0cycw7c/14:0/17:0cycw7c) (PW001143); phospholipid biosynthesis CL(15:0cyclo/17:0cycw7c/15:0cyclo/17:0cycw7c) (PW001144); phospholipid biosynthesis CL(15:0cyclo/17:0cycw7c/16:0/16:0) (PW001145); phospholipid biosynthesis CL(15:0cyclo/17:0cycw7c/16:0/17:0cycw7c) (PW001146); phospholipid biosynthesis CL(15:0cyclo/17:0cycw7c/16:1(9Z)/16:1(9Z)) (PW001147); phospholipid biosynthesis CL(15:0cyclo/17:0cycw7c/16:1(9Z)/17:0cycw7c) (PW001148); phospholipid biosynthesis CL(15:0cyclo/17:0cycw7c/17:0cycw7c)/16:0) (PW001151); phospholipid biosynthesis CL(15:0cyclo/17:0cycw7c/17:0cycw7c/14:0) (PW001149); phospholipid biosynthesis CL(15:0cyclo/17:0cycw7c/17:0cycw7c/15:0cyclo) (PW001150); phospholipid biosynthesis CL(15:0cyclo/17:0cycw7c/17:0cycw7c/16:1(9Z)) (PW001152); phospholipid biosynthesis CL(15:0cyclo/17:0cycw7c/17:0cycw7c/17:0cycw7c) (PW001153); phospholipid biosynthesis CL(15:0cyclo/17:0cycw7c/17:0cycw7c/18:1(9Z)) (PW001154)